nicotine degradation II (pyrrolidine pathway) (MetaCyc pathway; reactions matched in BKMS-react)

1. 4-(6-hydroxypyridin-3-yl)-4-oxobutanoate + 2 NADH + 2 H+ + O2 = 2,5-dihydroxypyridine + succinate semialdehyde + 2 NAD+ + H2O
   enzyme: 6-hydroxy-3-succinoylpyridine 3-monooxygenase (EC 1.14.13.163)
   note: natural substrates
   ids: MetaCyc RXN-13081; BRENDA BR49101
2. 4-(methylamino)-1-(pyridin-3-yl)butan-1-one + H2O + O2 = 4-oxo-4-(pyridin-3-yl)butanal + methylamine + H2O2
   enzyme: pseudooxynicotine oxidase (EC 1.4.3.24)
   note: natural substrates
   ids: MetaCyc RXN-13088; BRENDA BR50151
3. 3-Succinoylpyridine + H2O + Acceptor <=> 6-Hydroxy-3-succinoylpyridine + Reduced acceptor
   enzyme:  (EC 1.5.99)
   note: natural substrates, generic
   ids: MetaCyc RXN-13082
4. (S)-nicotine + oxidized electron carrier = N-methylmyosmine + reduced two electron carrier
   enzyme:  (EC 1.3.99)
   note: natural substrates, generic
   ids: MetaCyc RXN-13076
5. 2,5-dihydroxypyridine + O2 = N-formylmaleamic acid
   enzyme: 2,5-dihydroxypyridine 5,6-dioxygenase (EC 1.13.11.9)
   note: natural substrates
   ids: KEGG R09125; MetaCyc 1.13.11.9-RXN; SABIO-RK 15162; BRENDA BR37124
6. succinate semialdehyde + NADP+ + H2O = succinate + NADPH + H+
   enzyme: succinate-semialdehyde dehydrogenase [NAD(P)+] (EC 1.2.1.16) [Saccharomyces cerevisiae S288C UGA2; Escherichia coli K-12 sad]; succinate-semialdehyde dehydrogenase (NAD+) (EC 1.2.1.24) [Homo sapiens ALDH2, ALDH5A1; Mus musculus Aldh2, Aldh5a1; Escherichia coli K-12 puuC; Arabidopsis thaliana ALDH5F1]; 2,5-dioxovalerate dehydrogenase (EC 1.2.1.26) [Bacillus subtilis subsp. subtilis str. 168 gucD]; succinate-semialdehyde dehydrogenase (NADP+) (EC 1.2.1.79) [Escherichia coli K-12 gabD; Bacillus subtilis subsp. subtilis str. 168 gabD]; aldose reductase (EC 1.1.1.21) [Homo sapiens AKR1B1; Mus musculus Akr1b7, Akr1b8, Akr1b1; Saccharomyces cerevisiae S288C GRE3]
   note: NADH (see R00713); natural substrates
   ids: KEGG R00714; MetaCyc RXN0-5293,SUCCSEMIALDDEHYDROG-RXN; SABIO-RK 1086; BRENDA BR29388
7. 4-oxo-4-(pyridin-3-yl)butanal + NADP+ + H2O = 4-oxo-4-(pyridin-3-yl)butanoate + NADPH + H+
   enzyme: 3-succinoylsemialdehyde-pyridine dehydrogenase (EC 1.2.1.83)
   note: natural substrates
   ids: MetaCyc RXN-13089; BRENDA BR50147
8. N-Methylmyosmine + H2O <=> Pseudooxynicotine
   enzyme:  (EC SPONTANEOUS);  (EC 1.5.3)
   note: natural substrates
   ids: MetaCyc RXN-13077
9. N-formylmaleamic acid + H2O = maleamate + formate
   enzyme: N-formylmaleamate deformylase (EC 3.5.1.106)
   note: natural substrates
   ids: KEGG R09126; MetaCyc RXN-11318; BRENDA BR49200
10. maleamate + H2O = maleate + NH3
   enzyme: maleamate amidohydrolase (EC 3.5.1.107)
   note: natural substrates
   ids: KEGG R03540; MetaCyc RXN-646; SABIO-RK 3324; BRENDA BR49201
11. Maleate = fumarate
   enzyme: maleate isomerase (EC 5.2.1.1)
   note: natural substrates
   ids: KEGG R01087; MetaCyc MALEATE-ISOMERASE-RXN; SABIO-RK 1349; BRENDA BR208
Gene names in square brackets are Swiss-Prot proteins with that EC number.